Automatic matches of the figure's words to Homo sapiens gene names (unchecked): CAD, KL, SUFU, DAO

Caption: KEGG map 2. (a) Represents Apoptosis (map4010); (b) represents the Alanine, Aspartate and Glutamate Metabolism pathway (map00250); (c) represents Pathways in cancer (05200)
Paper: Effects of Chronic Low-Salinity Stress on Growth, Survival, Antioxidant Capacity, and Gene Expression in Mizuhopecten yessoensis. Haoran Xiao, et al. Biology (Basel). 2025 Jul;14(7). PMC12292574, F7
Pathway figure: KEGG map 2
